Glycerophospholipid metabolism in an organism that the file does not name
Subsystem of OptFlux repository model iCyj826, a genome-scale metabolic model of an organism that the file does not name. It holds 6 reactions and 5 genes.
The model file names no subsystems; reactions are grouped by the subsystem or pathway that their identifiers have in BiGG, VMH, KEGG or MetaCyc, so a group may be only a fragment of its pathway.

1. L-2-Lysophosphatidylethanolamine aldehydohydrolase (rxn02450), EC 3.1.1.5
   H2O + L-1-Lysophosphatidylethanolamine <=> Carboxylic acid + Glycerophosphoethanolamine  (cytosol)
   Genes: Cyan7822_5079

2. 1-Acyl-sn-glycero-3-phosphocholine acylhydrolase (rxn01983), EC 3.1.1.5
   H2O + 2-Lysolecithin <=> H+ + Glycerophosphocholine + Carboxylic acid  (cytosol)
   Genes: Cyan7822_5079

3. sn-Glycero-3-phosphocholine glycerophosphohydrolase (rxn00758), EC 3.1.4.46
   H2O + Glycerophosphocholine => Glycerol-3-phosphate + Choline  (cytosol)
   Genes: Cyan7822_2569 or Cyan7822_5301

4. sn-Glycerol-3-phosphate:NADP+ 2-oxidoreductase (rxn00612), EC 1.1.1.94
   NADP + Glycerol-3-phosphate <=> H+ + NADPH + Glycerone-phosphate  (cytosol)
   Genes: Cyan7822_4200

5. sn-Glycero-3-phosphoethanolamine glycerophosphohydrolase (rxn01073), EC 3.1.4.46
   H2O + Glycerophosphoethanolamine => Glycerol-3-phosphate + Aminoethanol  (cytosol)
   Genes: Cyan7822_2569 or Cyan7822_5301

6. CTP:choline-phosphate cytidylyltransferase (rxn01380), EC 2.7.7.15
   CTP + Phosphocholine <=> PPi + CDPcholine  (cytosol)
   Genes: Cyan7822_6771